Melatonin biosynthesis in Mus musculus molossinus (Japanese house mouse)

Class: Aromatic compound metabolism

Sub-pathway: melatonin from serotonin
Step 1 of 2: Acetylserotonin O-methyltransferase, gene Asmt, UniProt D3KU67, EC 2.1.1.4
  N-acetylserotonin + S-adenosyl-L-methionine => melatonin + S-adenosyl-L-homocysteine + H(+) [RHEA:15573]
  Function: Catalyzes the transfer of a methyl group onto N-acetylserotonin, producing melatonin (N-acetyl-5-methoxytryptamine).
  Evidence for the pathway: by similarity
